Left side:
- D-alanyl-5'-AMP [D-alanyl-AMP zwitterion]: CHEBI:138619; formula C13H19N6O8P, charge 0; SMILES C[C@@H]([NH3+])C(=O)OP(=O)([O-])OC[C@H]1O[C@@H](n2cnc3c(N)ncnc32)[C@H](O)[C@@H]1O
- holo-[D-alanyl-carrier protein]: GENERIC:14102; reactive part O-(pantetheine-4'-phosphoryl)-L-serine residue (CHEBI:64479)
Right side:
- D-alanyl-[D-alanyl-carrier protein]: GENERIC:14103; reactive part O-(S-D-alanylpantetheine-4'-phosphoryl)-L-serine residue (CHEBI:138620)
- AMP [adenosine 5'-monophosphate(2−)]: CHEBI:456215; formula C10H12N5O7P, charge -2; SMILES Nc1ncnc2c1ncn2[C@@H]1O[C@H](COP(=O)([O-])[O-])[C@@H](O)[C@H]1O
- H(+) [hydron]: CHEBI:15378; formula H, charge 1; SMILES [H+]
Reaction SMILES (left to right): C[C@@H]([NH3+])C(=O)OP(=O)([O-])OC[C@H]1O[C@@H](N2C=NC3=C(N)N=CN=C32)[C@H](O)[C@@H]1O.*N[C@@H](COP(=O)([O-])OCC(C)(C)[C@@H](O)C(=O)NCCC(=O)NCCS)C(*)=O>>*N[C@@H](COP(=O)([O-])OCC(C)(C)[C@@H](O)C(=O)NCCC(=O)NCCSC(=O)[C@@H](C)[NH3+])C(*)=O.NC1=NC=NC2=C1N=CN2[C@@H]1O[C@H](COP(=O)([O-])[O-])[C@@H](O)[C@H]1O.[H+]
Status: approved, chemically balanced.

Literature: PMID:18784082, PMID:18847223, PMID:7797557, PMID:19324056

These participants make up RHEA:55140: D-alanyl-5'-AMP + holo-[D-alanyl-carrier protein] = D-alanyl-[D-alanyl-carrier protein] + AMP + H(+)
Cross-references: MetaCyc RXN-18012
Comment: RHEA:55140 part of RHEA:55132
